MNXR111661: dihydroflavonol,2-oxoglutarate:oxygen oxidoreductase

Reaction: galangin (MNXM11625) + CO2 (MNXM13) + succinate (MNXM25) + H2O (WATER) = 2-oxoglutarate (MNXM1368744) + pinobanksin (MNXM4912) + O2 (MNXM735438)
Mass and charge balanced.
Compounds:
- galangin (MNXM11625; chebi:5262), C15H10O5, charge 0, SMILES O=C1C(O)=C(C2=CC=CC=C2)OC2=C1C(O)=CC(O)=C2
- CO2 (MNXM13; chebi:16526), CO2, charge 0, SMILES O=C=O
- succinate (MNXM25; chebi:30031), C4H4O4, charge -2, SMILES O=C([O-])CCC(=O)[O-]
- H2O (WATER; mnx:WATER), H2O, charge 0, SMILES [H]O[H]
- 2-oxoglutarate (MNXM1368744; chebi:16810), C5H4O5, charge -2, SMILES O=C([O-])CCC(=O)C(=O)[O-]
- pinobanksin (MNXM4912; chebi:28103), C15H12O5, charge 0, SMILES O=C1C2=C(O)C=C(O)C=C2O[C@H](C2=CC=CC=C2)[C@H]1O
- O2 (MNXM735438; chebi:15379), O2, charge 0, SMILES O=O
EC numbers: 1.14.11.23 (Transferred entry: 1.14.20.6); 1.14.20.6 (flavonol synthase)

The same reaction in each source database:
- KEGG R08082 (dihydroflavonol,2-oxoglutarate:oxygen oxidoreductase): Pinobanksin + 2-Oxoglutarate + Oxygen <=> Galangin + Succinate + CO2 + H2O
- ModelSEED rxn07871 (dihydroflavonol,2-oxoglutarate:oxygen oxidoreductase; R08082): O2 + 2-Oxoglutarate + Pinobanksin = H2O + CO2 + Succinate + H+ + Galangin
